CD4 (Homo sapiens): relations recorded in PhosphoSitePlus

CD4 has its phosphorylation controlled by PRKCA [PMID 1674746, 15494497].